CTRG_02751 regulon
Candida tropicalis MYA 3404, YEASTRACT+

Systematic name: CTRG_02751
Product: Flo8p
Targets: 2 genes: 0 with DNA binding evidence, 2 with expression evidence, 0 with both
Sign: positive means that the factor raises the gene's expression

RT-PCR - wt vs TF mutant (indirect evidence; PMID 26466925). Strain MYA-3404. Condition: Lee's medium + glucose, 25ºC. Genes negatively regulated (2):
CTRG_05054, CTRG_04979

RT-PCR - wt vs TF mutant (indirect evidence; PMID 26466925). Strain MYA-3404. Condition: Lee's medium + glucose, 25.C. Genes negatively regulated (2):
CTRG_05054, CTRG_04979
